MNXR205708: reaction in the MetaNetX namespace

Reaction: DNA (MNXM1563956) [side 1] = DNA (MNXM1563956) [side 2]
Mass and charge balanced. Transport between compartments.
Compounds:
- DNA (MNXM1563956; vmhM:dna), C15H25O13P2*3, charge 0, SMILES [*][C@H]1C[C@H](OP(=O)(O)OC[C@H]2O[C@@H]([*])C[C@@H]2OP(=O)(O)OC[C@H]2O[C@@H]([*])C[C@@H]2O)[C@@H](CO)O1

The same reaction in each source database:
- VMH HMR_8639: DNA [cytosol] => DNA [nucleus]
